Pathway figure: Signal transducer and activator of transcription tyrosine kinase domain c-Kit in normal cell.Notes: Ras/Erk pathway directs to activate of the proliferation genes
Paper: Receptor tyrosine kinase (c-Kit) inhibitors: a potential therapeutic target in cancer cells. Maryam Abbaspour Babaei, et al. Drug Des Devel Ther. 2016;10:2443-2459. PMC4975146, F2
Candidate Homo sapiens genes, from OCR of the figure and alias matching: GRB2, PDK1, MTOR
Candidate Mus musculus genes, from OCR of the figure and alias matching: Grb2, Pdk1, ras, pk, Mtor

Caption: Signal transducer and activator of transcription tyrosine kinase domain c-Kit in normal cell.Notes: Ras/Erk pathway directs to activate of the proliferation genes. PI3K pathway involves in antiapoptosis gene activation which results in cell survival. JAK/STAT pathway is associated in cell proliferation.
